prostaglandin E3
Danio rerio, Comparative Toxicogenomics Database, MeSH C033246

Effects on cell and tissue processes:
- [[Polyvinyl Chloride results in increased abundance of Microplastics] which affects metabolic process] which results in increased abundance of prostaglandin E3, in Intestines (PMID 39288879)
